Growth hormone 1 (Somatotropin, GH1, UniProt P01241)

Organism: Homo sapiens

Function:
Plays an important role in growth control. Its major role in stimulating body growth is to stimulate the liver and other tissues to secrete IGF-1. It stimulates both the differentiation and proliferation of myoblasts. It also stimulates amino acid uptake and protein synthesis in muscle and other tissues.

Regulation:
Growth hormone 1 activates (+) Growth hormone receptor